SynGO synapse annotation of Prkcz
Organism: Rattus norvegicus
Type: Gene Ontology causal activity model
Rationale: It is shown that postsynaptic perfusion with PKM zeta (a constitutively active splice variant of the PRKCZ gene) increases postsynaptic AMPAR responses. This is inhibited by pep2m, a peptide that inhibits NSF/GluR2 interactions (Figure 1). The effect does not require exocytotic insertion of GluRs, since Botox B is unable to inhibit the effect (Figure 1D), and there is no increase in the surface or total level or GluR2 (Figure 3E). Using synaptosomes, it is shown that PKM-zeta dependent LTP does lead to a increase in synaptic GluR2 and GluR3, and that this is blocked by pep2m and a ZIP (a inhibitor with some specificity to PKM-zeta). It is thus concluded that PKM-zeta increases AMPAR responses by recruiting extrasynaptic GluRs to the PSD. Ling et.al. 2006 demonstrates that PKM zeta-induced potentiation requires an increase in the number of receptors, not an increase in receptor conductance. It should be noted that PKM-zeta has long been suspected to be essential for postsynaptic LTP, but that this is subject on an ongoing debate. (Tsokas et.al. 2016).. Experimental description: For experiments in Figures 1-4 and supplemental Figures 1-6 (available at www.jneurosci.org as supplemental material), hippocampi of male, 3- to 4-week-old Sprague Dawley rats were removed after decapitation under halothane-induced anesthesia, according to State University of New York Downstate Medical Center Animal Use and Care Committee standards. 13/3/2017 Pim -Species of the PKMzeta infused recombinant protein is not explicitly stated. The authors were contacted. The authors responded: From: Todd Sacktor [[e-mail address]] Sent: 13 March 2017 15:11 To: Nierop, P. van Subject: Re: PKMzeta species information [pmid:18667614] Dear Pim, it is rat. Thanks, Todd - Annotation made against rat.
Gene products: Prkcz

Annotated activities:
1. activity of Prkcz [field potential recording, over expression analysis, patch-clamp recording: PMID 18667614]
   part of: regulation of neurotransmitter receptor localization to postsynaptic specialization membrane (occurs in glutamatergic synapse (part of hippocampal formation)) [PMID 18667614]
2. activity of Prkcz [field potential recording, over expression analysis, patch-clamp recording: PMID 18667614]
   part of: regulation of neurotransmitter receptor localization to postsynaptic specialization membrane (occurs in Schaffer collateral - CA1 synapse) [PMID 18667614]